Malonyl-CoA biosynthesis in Streptococcus pneumoniae (strain JJA)

Class: Lipid metabolism

Sub-pathway: malonyl-CoA from acetyl-CoA
Step 1 of 1: Acetyl-coenzyme A carboxylase carboxyl transferase subunit alpha, gene accA (SPJ_0413), UniProt C1CCJ2, EC 2.1.3.15
  N(6)-carboxybiotinyl-L-lysyl-[protein] + acetyl-CoA = N(6)-biotinyl-L-lysyl-[protein] + malonyl-CoA [RHEA:54728]
  Location: Cytoplasm
  Evidence for the pathway: by sequence model
